glyoxylate assimilation (MetaCyc pathway; reactions matched in BKMS-react)

1. (3S)-citramalyl-CoA = acetyl-CoA + pyruvate
   enzyme: malyl-CoA lyase (EC 4.1.3.24); (S)-citramalyl-CoA lyase (EC 4.1.3.25) [Homo sapiens CLYBL; Mus musculus Clybl]; (R)-citramalate synthase (EC 2.3.3.21)
   note: natural substrates
   ids: KEGG R00237; MetaCyc CITRAMALYL-COA-LYASE-RXN; SABIO-RK 530; BRENDA BR3372
2. H2CO3 = CO2 + H2O
   enzyme: carbonic anhydrase (EC 4.2.1.1) [Homo sapiens CA12, CA13, CA14, CA1, CA2, CA3, CA4, CA5A, CA5B, CA6, CA7, CA9; Mus musculus Ca12, Ca13, Ca14, Ca15, Ca1, Ca2, Ca3, Ca4, Ca5a, Ca5b, Ca6, Ca7; Saccharomyces cerevisiae S288C NCE103; Escherichia coli K-12 can, cynT; Arabidopsis thaliana ACA1, ACA2, ACA3, ACA4, ACA5, ACA6, ACA7, ACA8, BCA1, BCA2, BCA3, BCA4; Bacillus subtilis subsp. subtilis str. 168 ytiB, yvdA]; monodehydroascorbate reductase (NADH) (EC 1.6.5.4) [Arabidopsis thaliana MDAR1, MDAR2, MDAR3, MDAR4, MDAR5]
   note: A zinc protein.; natural substrates
   ids: KEGG R00132; MetaCyc RXN0-5224; SABIO-RK 703; BRENDA BR3383
3. 3-hydroxypropanoate + NADP+ = malonate semialdehyde + NADPH + H+
   enzyme: malonyl-CoA reductase (malonate semialdehyde-forming) (EC 1.2.1.75);  (EC 1.1.1); alcohol dehydrogenase (NADP+) (EC 1.1.1.2) [Homo sapiens AKR1A1, AKR7A3; Mus musculus Akr1a1; Saccharomyces cerevisiae S288C ADH6, ADH7, YPR1; Escherichia coli K-12 ahr, dkgA, dkgB, gpr, yahK, yeaE, yqhD]; serine 3-dehydrogenase (NADP+) (EC 1.1.1.276) [Escherichia coli K-12 ydfG]; 3-hydroxypropionate dehydrogenase (NADP+) (EC 1.1.1.298) [Escherichia coli K-12 rutE, ydfG]
   note: natural substrates
   ids: KEGG R09289; MetaCyc RXN-8974; SABIO-RK 12224; BRENDA BR49111
4. 3-hydroxypropanoate + ATP + CoA = 3-hydroxypropanoyl-CoA + AMP + diphosphate
   enzyme: propionate-CoA ligase (EC 6.2.1.17) [Homo sapiens ACSS1, ACSS2, ACSM3, ACSS3; Mus musculus Acss1, Acss2, Acsm3, Acss3; Escherichia coli K-12 prpE]; 3-hydroxypropionyl-CoA synthase (EC 6.2.1.36); 4-hydroxybutyrate-CoA ligase (AMP-forming) (EC 6.2.1.40)
   note: 3-hydroxypropionyl-CoA synthetase; natural substrates
   ids: KEGG R09286; MetaCyc RXN-9086; BRENDA BR49558
5. (2R,3S)-2-methylmalyl-CoA = propanoyl-CoA + glyoxylate
   enzyme: malyl-CoA lyase (EC 4.1.3.24)
   note: natural substrates
   ids: KEGG R00934; MetaCyc RXN-8961; SABIO-RK 1252; BRENDA BR50832
6. (2R,3S)-2-methylmalyl-CoA = 2-methylfumaryl-CoA + H2O
   enzyme: 2-methylfumaryl-CoA hydratase (EC 4.2.1.148); 3-methylfumaryl-CoA hydratase (EC 4.2.1.153)
   note: natural substrates
   ids: KEGG R05076; MetaCyc RXN-8960; BRENDA BR51001
7. (S)-citramalyl-CoA = 3-methylfumaryl-CoA + H2O
   enzyme: 2-methylfumaryl-CoA hydratase (EC 4.2.1.148); 3-methylfumaryl-CoA hydratase (EC 4.2.1.153)
   note: natural substrates
   ids: KEGG R09282; MetaCyc RXN-8965; BRENDA BR51057
8. [biotin carboxyl-carrier-protein dimer]-N6-biotinyl-L-lysine + hydrogencarbonate + ATP = phosphate + [carboxyl-carrier protein dimer]-N6-carboxybiotinyl-L-lysine + ADP + H+
   enzyme: biotin carboxylase (EC 6.3.4.14) [Saccharomyces cerevisiae S288C ACC1, HFA1; Escherichia coli K-12 accC; Arabidopsis thaliana ACC1, ACC2, CAC2; Bacillus subtilis subsp. subtilis str. 168 accC1, accC2]
   note: natural substrates, protein
   ids: MetaCyc BIOTIN-CARBOXYL-RXN
9. acetyl-CoA + [carboxyl-carrier protein dimer]-N6-carboxybiotinyl-L-lysine = malonyl-CoA + [biotin carboxyl-carrier-protein dimer]-N6-biotinyl-L-lysine
   enzyme: acetyl-CoA carboxytransferase (EC 2.1.3.15) [Escherichia coli K-12 accA, accD; Arabidopsis thaliana CAC3, accD; Bacillus subtilis subsp. subtilis str. 168 accA, accD]
   note: natural substrates, protein
   ids: MetaCyc RXN0-5055
10. malonate semialdehyde + CoA + NADP+ = malonyl-CoA + NADPH + H+
   enzyme: malonate-semialdehyde dehydrogenase (acetylating) (EC 1.2.1.18); malonyl-CoA reductase (malonate semialdehyde-forming) (EC 1.2.1.75)
   note: natural substrates
   ids: KEGG R00740; MetaCyc RXN-8963; BRENDA BR49113
11. 3-hydroxypropanoyl-CoA = acryloyl-CoA + H2O
   enzyme:  (EC 4.2.1); 3-hydroxypropionyl-CoA dehydratase (EC 4.2.1.116); enoyl-CoA hydratase (EC 4.2.1.17) [Homo sapiens HADHA, ECHS1, EHHADH; Mus musculus Hadha, Echs1, Ehhadh; Escherichia coli K-12 fadB, fadJ, paaF; Arabidopsis thaliana AIM1, ECHIA, At4g16800, MFP2; Bacillus subtilis subsp. subtilis str. 168 fadB]
   note: natural substrates
   ids: KEGG R03045; MetaCyc RXN-6383; SABIO-RK 2892; BRENDA BR49125
12. propanoyl-CoA + NADP+ = acryloyl-CoA + NADPH + H+
   enzyme:  (EC 1.3.1); acrylyl-CoA reductase (NADPH) (EC 1.3.1.84) [Escherichia coli K-12 acuI]; acrylyl-CoA reductase (NADH) (EC 1.3.1.95)
   note: natural substrates
   ids: KEGG R00919; MetaCyc RXN-9087; SABIO-RK 1239; BRENDA BR49115
13. 2-methylfumaryl-CoA = 3-methylfumaryl-CoA
   enzyme: 2-methylfumaryl-CoA isomerase (EC 5.4.1.3)
   note: natural substrates
   ids: KEGG R09283; MetaCyc RXN-13230; BRENDA BR51008
Gene names in square brackets are Swiss-Prot proteins with that EC number.